References for The (Bacillus Phage phi29) Portal Protein 6 (PPP6) Family (TC 1.W.6)
============================================================

Fu, C.Y. and P.E. Prevelige, Jr. (2009). In vitro incorporation of the phage Phi29 connector complex. Virology 394: 149-153.
Grimes, S., S. Ma, J. Gao, R. Atz, and P.J. Jardine. (2011). Role of φ29 connector channel loops in late-stage DNA packaging. J. Mol. Biol. 410: 50-59.
Guasch, A., J. Pous, B. Ibarra, F.X. Gomis-Rüth, J.M. Valpuesta, N. Sousa, J.L. Carrascosa, and M. Coll. (2002). Detailed architecture of a DNA translocating machine: the high-resolution structure of the bacteriophage φ29 connector particle. J. Mol. Biol. 315: 663-676.
Ibarra, B., J.R. Castón, O. Llorca, M. Valle, J.M. Valpuesta, and J.L. Carrascosa. (2000). Topology of the components of the DNA packaging machinery in the phage φ29 prohead. J. Mol. Biol. 298: 807-815.
Simpson, A.A., Y. Tao, P.G. Leiman, M.O. Badasso, Y. He, P.J. Jardine, N.H. Olson, M.C. Morais, S. Grimes, D.L. Anderson, T.S. Baker, and M.G. Rossmann. (2000). Structure of the bacteriophage φ29 DNA packaging motor. Nature 408: 745-750.
Xiao, F., W.D. Moll, S. Guo, and P. Guo. (2005). Binding of pRNA to the N-terminal 14 amino acids of connector protein of bacteriophage φ29. Nucleic Acids Res 33: 2640-2649.